MNXR103655: RE2335

Reaction: NADH + N-(2-carboxyethyl)spermidine + 2 H(+) = spermine monoaldehyde + NAD(+) + H2O
Mass and charge balanced.
Compounds:
- NADH (MNXM10; chebi:57945), C21H27N7O14P2, charge -2, SMILES NC(=O)C1=CN([C@@H]2O[C@H](COP(=O)([O-])OP(=O)([O-])OC[C@H]3O[C@@H](N4C=NC5=C4N=CN=C5N)[C@H](O)[C@@H]3O)[C@@H](O)[C@H]2O)C=CC1
- N-(2-carboxyethyl)spermidine (MNXM161256; chebi:180913), C10H25N3O2, charge 2, SMILES [NH3+]CCC[NH2+]CCCC[NH2+]CCC(=O)[O-]
- H(+) (MNXM1; mnx:PROTON), H, charge 1, SMILES [H+]
- spermine monoaldehyde (MNXM162716; chebi:180903), C10H26N3O, charge 3, SMILES [NH3+]CCC[NH2+]CCCC[NH2+]CCC=O
- NAD(+) (MNXM8; chebi:57540), C21H26N7O14P2, charge -1, SMILES NC(=O)C1=CC=C[N+]([C@@H]2O[C@H](COP(=O)([O-])OP(=O)([O-])OC[C@H]3O[C@@H](N4C=NC5=C4N=CN=C5N)[C@H](O)[C@@H]3O)[C@@H](O)[C@H]2O)=C1
- H2O (WATER; mnx:WATER), H2O, charge 0, SMILES [H]O[H]

The same reaction in each source database:
- BiGG RE2335C (RE2335): 2 H+ + Nicotinamide adenine dinucleotide - reduced + Spermic acid 1 = H2O H2O + Nicotinamide adenine dinucleotide + Spermine monoaldehyde
- Rhea 69168: spermine monoaldehyde + NAD(+) + H2O = N-(2-carboxyethyl)spermidine + NADH + 2 H(+)
- VMH RE2335C: Water + Nicotinamide adenine dinucleotide + spermine monoaldehyde => 2 h + Nicotinamide adenine dinucleotide - reduced + spermic acid 1
